Recent Advances in Dual PI3K/mTOR Inhibitors for Tumour Treatment
Recent Advances in Dual PI3K/mTOR Inhibitors for Tumour Treatment. Xianbo Wu, et al. Front Pharmacol. 2022;13:875372. PMC9124774, F1

PI3K-Akt-mTOR signalling pathway and relationships of several related signalling pathways.

Candidate Homo sapiens genes, from OCR of the figure and alias matching: PTEN, PDK1, MTOR, TSC1
